(3R,6R)-1,3,4,6-tetrachlorocyclohexa-1,4-diene + 2 H2O = 2,5-dichlorocyclohexa-2,5-dien-1,4-diol + 2 chloride + 2 H(+)
Rhea reaction RHEA:11944

Left side:
- (3R,6R)-1,3,4,6-tetrachlorocyclohexa-1,4-diene: CHEBI:18904; formula C6H4Cl4, charge 0; SMILES ClC1=C[C@@H](Cl)C(Cl)=C[C@H]1Cl
- 2 x H2O [water]: CHEBI:15377; formula H2O, charge 0; SMILES O
Right side:
- 2,5-dichlorocyclohexa-2,5-dien-1,4-diol [2,5-dichloro-2,5-cyclohexadiene-1,4-diol]: CHEBI:28975; formula C6H6Cl2O2, charge 0; SMILES OC1C=C(Cl)C(O)C=C1Cl
- 2 x chloride: CHEBI:17996; formula Cl, charge -1; SMILES [Cl-]
- 2 x H(+) [hydron]: CHEBI:15378; formula H, charge 1; SMILES [H+]
Reaction SMILES (left to right): ClC1=C[C@@H](Cl)C(Cl)=C[C@H]1Cl.[H]O[H].[H]O[H]>>OC1C=C(Cl)C(O)C=C1Cl.[Cl-].[Cl-].[H+].[H+]
Status: approved, chemically balanced.
Comment: Multi-step reaction: RHEA:56620 and RHEA:56624

Enzymes curated in Swiss-Prot (2 proteins, 2 organisms):
- Sphingobium indicum (strain DSM 16413 / CCM 7287 / MTCC 6362 / UT26 / NBRC 101211 / UT26S) (Sphingobium japonicum): linB, Haloalkane dehalogenase (D4Z2G1; experimental; PMID:7691794)
- Sphingobium indicum (strain DSM 16412 / CCM 7286 / MTCC 6364 / B90A): linB, Haloalkane dehalogenase (A0A1L5BTC1; by similarity)

Literature: PMID:7691794
